Candidate Homo sapiens genes, from OCR of the figure and alias matching: ABI3

Caption: Pathway of miRNAs involved in seed germination and development. MiR156, miR159, miR160, and miR393 targeted transcription factors regulate seed development and germination through auxin, ABA, and GA pathway. Note: → represents positive regulation, and ┤ represents negative regulation.
Paper: The Characters of Non-Coding RNAs and Their Biological Roles in Plant Development and Abiotic Stress Response. Xu Ma, et al. Int J Mol Sci. 2022 Apr;23(8):4124. PMC9032736, F3
Pathway figure: Characters of Non-Coding RNAs and Their Biological Roles in Plant Development and Abiotic Stress Response
